Relations of Homo sapiens ABCC8 in Comparative Toxicogenomics Database, through Pathway Commons
This database curates links between chemicals and genes. Its gene-to-gene pairs are inferred by rule, often only because both genes are linked to the same chemical, so the cited papers may not show a direct effect.

ABCC8 changes the state of INS [PMID 9568693].
ABCC8 is affected by CGP 52608 [PMID 28238834]; Manganese [PMID 32659473]; N(alpha)-methyl-L-tryptophan [PMID 31054353]; N-methyl-4-phenylpyridinium [PMID 16000145]; Resveratrol [PMID 23557933]; aflatoxin B1 [PMID 30157460]; atrazine [PMID 22378314]; benzo[a]pyrene [PMID 27901495, 30157460]; benzo[e]pyrene [PMID 30157460]; beryllium difluoride [PMID 17561960, 18025464]; bis(2-ethylhexyl) phthalate [PMID 31163220]; ethylparaben [PMID 37690743]; methapyrilene [PMID 30157460]; mifepristone [PMID 17584828]; silicon dioxide [PMID 25895662]; sodium arsenite [PMID 28589171, 29301061]; sunitinib [PMID 31533062]; tolbutamide [PMID 18025464]; uranium atom [PMID 15672453]; valproic acid [PMID 29154799].
ABCC8 is in a complex with RORA.